Pathway: D-alanine degradation
Organism: Burkholderia lata (strain ATCC 17760 / DSM 23089 / LMG 22485 / NCIMB 9086 / R18194 / 383)

Class: Amino-acid degradation

Sub-pathway: NH(3) and pyruvate from D-alanine
Step 1 of 1: D-amino acid dehydrogenase, gene dadA (Bcep18194_A4178), UniProt Q39IE1, EC 1.4.99.-
  a D-alpha-amino acid + A + H2O = a 2-oxocarboxylate + AH2 + NH4(+) [RHEA:18125]
  Cofactors: FAD
  Function: Oxidative deamination of D-amino acids.
